PA200-20S-PA200 double-capped proteasome complex
Organism: Homo sapiens
Complex Portal accession: CPX-9063
Also called: PA200-20S-PA200 Proteasome
Assembly: Hetero 30-mer

Multi-enzyme complex that functions as the primary degradation machinery for the selective turnover of surplus or damaged proteins within the cell. The core contains the protease active sites (chymotrypsin-like, trypsin-like and peptidylglutamyl-peptide hydrolyzing) that perform the proteolysis reactions in an internal chamber. Regulatory particles referred to as 'caps' act as a discriminating gateway for potential substrates. This complex is formed upon a 200 kDa proteasome activator (PA200) binding either symmetrically or asymmetrically to the alpha-rings of the multicatalytic constitutive cylindrical 20S core complex (CPX-8806), composed of four heteroheptameric rings, of which the outer two are composed of alpha subunits (1-7) and the inner two of beta subunits (1-7). PA200 binds in an ubiquitin- and ATP-independent manner to either one (single-cap, CPX-8841) or both ends (double-capped, this complex) of the 20S Proteasome, but the efficiency of substrate processing by single and double-capped proteasomes in not known. A nuclear-localized proteasomal regulator, PA200 enhances the 20S proteasome's ability to degrade short peptides, disordered proteins, and PA200-bound inositol phosphates act on acetylated core (AC) histones during DNA repair and replication stress in an ubiquitin-independent manner. Also implicated in mitochondrial fission, turnover of ribosome-related transcription factor Sfp1 and maintaining intracellular glutamine levels. Thought not essential for DNA repair, the PA200 component is more sensitive to DNA damage and PA200-hybrid proteasomes are known to form in response to ionizing radiation. PA200 is also thought to work with PA28-gamma to regulate male fertility. External stimuli and diseases can change a proteasome's composition, thereby affecting the proteasome's substrate specificity and consequently protein homeostasis within a cell. Decreased proteasome activity is linked to neurodegerative disorders and cardiac dysfunction through the accumulation of proteins while, enhanced proteasome activity and induced-expression of certain proteasome components are implicated in muscle wasting conditions and several cancers. PA200 in association with PA28-gamma, plays a key role in male fertility by their ability to regulate sperm motility.

Properties: Complex comprised of the 20S Proteasome, a four-ringed stacked barrel comprised of 14 alpha (1-7) and 14 beta (1-7) subunits and the dome-like PA200 which caps the 20S Proteasome at either or both ends. PA200 uses it its C-terminal YYA (Tyr-Tyr-Ala) to induce the outer alpha-rings of the 20S to rearrange and create partial openings of the 20S gate to allow substrate entry; PA200 has two openings, one at the centre and one at the edge of PA200, both of which are significantly obstructed by dense clusters of positively charged residues of PA200. The two seven-membered rings surrounding the catalytic inner chamber of the 20S core are composed of beta subunits of which only beta-1 (P28072), beta-2 (Q99436) and beta-5 (P28074) have retained catalytic activity. Several interaction points between PA200 and the 20S alpha-ring play a role in opening the proteasome gate: the N-terminals of the 20S alpha-5-7 subunits interact with PA200 vertically, whereas the PA200 YYA (hydrophobic-tyrosine-other, HbYX) motif and PA200-loop at the C-terminal (Thr562 to Lys574) insert into pocket between the 20S alpha-5 (P28066) and alpha-6 (P25786) subunits resulting in an energetically favorable interaction allowing alpha-subunits to destabilize the closed conformation and permit the formation of an open conformation. PA-200 also aids proteasomes via its bromodomain-like domain to specifically target AC histones for degradation and DNA repair.

Gene Ontology: nucleus (GO:0005634); DNA repair (GO:0006281); DNA damage response (GO:0006974); proteasomal ubiquitin-independent protein catabolic process (GO:0010499); histone reader activity (GO:0140566); threonine-type endopeptidase activity (GO:0004298); proteasome complex (GO:0000502); flagellated sperm motility (GO:0030317)

Components:
- PSMA7 (Proteasome subunit alpha type-7, UniProt O14818), 2 copies
- PSMB1 (Proteasome subunit beta type-1, UniProt P20618), 2 copies
- PSMA1 (Proteasome subunit alpha type-1, UniProt P25786), 2 copies
- PSMA2 (Proteasome subunit alpha type-2, UniProt P25787), 2 copies
- PSMA3 (Proteasome subunit alpha type-3, UniProt P25788), 2 copies
- PSMA4 (Proteasome subunit alpha type-4, UniProt P25789), 2 copies
- PSMA5 (Proteasome subunit alpha type-5, UniProt P28066), 2 copies
- PSMB4 (Proteasome subunit beta type-4, UniProt P28070), 2 copies
- PSMB6 (Proteasome subunit beta type-6, UniProt P28072), 2 copies
- PSMB5 (Proteasome subunit beta type-5, UniProt P28074), 2 copies
- PSMB3 (Proteasome subunit beta type-3, UniProt P49720), 2 copies
- PSMB2 (Proteasome subunit beta type-2, UniProt P49721), 2 copies
- PSMA6 (Proteasome subunit alpha type-6, UniProt P60900), 2 copies
- PSME4 (Proteasome activator complex subunit 4, UniProt Q14997), 2 copies
- PSMB7 (Proteasome subunit beta type-7, UniProt Q99436), 2 copies

EC: 3.4.25.1
PDB structures: 6KWY, 6REY
EMDB maps: EMD-0781, EMD-4860
Evidence: biological system reconstruction evidence based on inference from background scientific knowledge used in manual assertion (ECO:0005547)
References: PMID 27003159, PMID 31473102, PMID 32134919, PMID 36009043